Subunit: LTBR
Organism: Homo sapiens

Complexes listed under this subunit:
- LTBR, LTB [Cellinker]
- LTBR homodimer complex: LTBR [CORUM; PMID 9371602]
- TNFSF14-LTBR receptor complex: TNFSF14 x3, LTBR x2 [ComplexPortal; PMID 18613837, 20592286, 16906770, 14755292, 37167762, 35604387; PDB:4EN0]
- Lymphotoxin beta receptor complex: LTA, LTBR x2, LTB x2 [CORUM, Compleat, ComplexPortal, PDB; PMID 18613837, 23524463, 27623349, 14755292, 33824270, 24248355, 9122217, 34335629; PDB:4mxw, PDB:4MXW]